Pathway: carminomycin biosynthesis
Organism: Streptomyces galilaeus

Class: Antibiotic biosynthesis

Member: Aklanonic acid methyl ester cyclase AcmA, gene acma, UniProt O52646, EC 5.5.1.23
  methyl aklanonate = aklaviketone [RHEA:37879]
  Function: Involved in the biosynthesis of aklavinone which is an important precursor common to the formation of the clinically significant anthracyclines such as carminomycin, daunorubicin (daunomycin), rhodomycin, aclacinomycin T (aklavin) and aclacinomycin A (aclarubicin). These compounds are aromatic polyketide antibiotics that exhibit high cytotoxicity and are widely applied in the chemotherapy of a variety of cancers. Catalyzes the cyclization of aklanonic acid methyl ester to yield aklaviketone. It is also able to use nogalonic acid methyl ester as substrate, but produces exclusively auraviketone with C9-R stereochemistry.
